MNXR205388: reaction in the MetaNetX namespace

Reaction: 10Z-heptadecenoyl-CoA + (S)-carnitine = Heptadecenoylcarnitine(7) + CoA
Mass and charge balanced.

The same reaction in each source database:
- VMH HMR_2648: L-Carnitine + 10Z-Heptadecenoyl Coenzyme A => Coenzyme A + Heptadecenoylcarnitine(7)
- VMH HMR_2650: L-Carnitine + 10Z-Heptadecenoyl Coenzyme A => Coenzyme A + Heptadecenoylcarnitine(7)
- VMH HMR_2814: L-Carnitine + 10Z-Heptadecenoyl Coenzyme A => Coenzyme A + Heptadecenoylcarnitine(7)
